Organism: Francisella tularensis subsp. tularensis (strain SCHU S4 / Schu 4)

Sub-pathway: malonyl-CoA from acetyl-CoA
Step 1 of 1: Acetyl-coenzyme A carboxylase carboxyl transferase subunit alpha, gene accA (FTT_1498c), UniProt Q5NEV9, EC 2.1.3.15
  N(6)-carboxybiotinyl-L-lysyl-[protein] + acetyl-CoA = N(6)-biotinyl-L-lysyl-[protein] + malonyl-CoA [RHEA:54728]
  Location: Cytoplasm
  Evidence for the pathway: by sequence model

Pathway: malonyl-CoA biosynthesis (lipid metabolism) in Francisella tularensis subsp. tularensis (strain SCHU S4 / Schu 4).
